A KEGG ortholog group

[Pathways]
  Nucleocytoplasmic transport (map03013)

The ortholog described above: Ran-binding protein 17
KEGG ortholog K24115
Symbol: RANBP17

[Genes in model organisms]
  Homo sapiens (human): RANBP17
  Mus musculus (house mouse): Ranbp17
  Rattus norvegicus (rat): Ranbp17
